Organism: Homo sapiens

Regulation collected from pathway and interaction resources:
ATM (Serine-protein kinase ATM) activates [this gene product] [BioGRID, Cui2007, HINT, HPRD, HPRD-phos, InnateDB, LMPID, NetworKIN, PhosphoPoint, PhosphoSite, REACH, RLIMS-P, SIGNOR, SPIKE, Sparser, Wang, dbPTM, iPTMnet, phosphoELM; PMID 17507690, 25088203, 10608806, 10839544, 10839545, 11252893, 15758953, 25895060, 35076389, 18669648, 19413330, 20068231, 15279770, 15302935, 17570479, 15964794, 10766245, 10802669, 12433983, 12447395, 12598907, 14707289, 15733840, 18003706, 18644472, 19523210, 11677656, 11927276, 12427531, 12861053, 15279808, 16520097, 17431132, 17485521, 18215521, 18793719, 20006736, 21130714, 23097684, 23146902, 23906020, 24360018, 25119968, 26512707, 27602502, 28822740, 30237510, 32858941, 12814430, 17429352, 17525332]
MRE11 (Double-strand break repair protein MRE11) activates [this gene product] [BioGRID, DIP, HINT, HPRD, IntAct, Lit-BM-17, SIGNOR, SPIKE, Wang; PMID 12861053, 17429352, 22078559, 11062235, 11238951, 12419185, 15758953, 17500065, 17612497, 18458108, 23912341, 36577401, 9590181, 10426999, 9705271, 10783165, 12447395, 12607003, 12679336, 15734743, 19244116, 19270065, 21884979, 22464731, 26455393, 17713585, 17145710]
MDC1 (Mediator of DNA damage checkpoint protein 1) activates [this gene product] [BioGRID, HINT, HPRD, IntAct, Lit-BM-17, SIGNOR, SPIKE, Wang; PMID 20224574, 12607005, 18001824, 18583988, 18678890, 19804756, 12607003, 14519663, 15201865, 20460517, 23115235, 19230643, 17145710]
H2AX (Histone H2AX) activates [this gene product] [HINT, HPRD, IntAct, SIGNOR, SPIKE, Wang; PMID 11110662, 12419185, 15733840, 16377563, 18583988, 23145133, 18001824, 18001825, 22157895, 22565321, 15635255, 17145710]
ATR (Serine/threonine-protein kinase ATR) activates [this gene product] [HINT, HPRD, PhosphoPoint, PhosphoSite, REACH, RLIMS-P, SIGNOR, SPIKE, Wang, iPTMnet, phosphoELM; PMID 15758953, 17526493, 23368512, 17715134, 18077418]
CDK2 (Cyclin-dependent kinase 2) activates [this gene product] [PhosphoSite, REACH, RLIMS-P, SIGNOR, Sparser, iPTMnet; PMID 10839545, 22927831, 28216226]
CDK9 (Cyclin-dependent kinase 9) acts on [this gene product] [HPRD, PhosphoPoint; PMID 8170997, 8870681, 9258347]
EP300 (Histone acetyltransferase p300) activates [this gene product] [HINT, HPRD, IntAct, Lit-BM-17, SPIKE; PMID 16051665, 21108945, 20471956]
VRK1 (Serine/threonine-protein kinase VRK1) acts on [this gene product] [IntAct, REACH, RLIMS-P, iPTMnet; PMID 26869104, 28927264, 29679095]
PRKDC (DNA-dependent protein kinase catalytic subunit) acts on [this gene product] [HPRD, NetworKIN, PhosphoPoint; PMID 15758953, 17570479]
CHEK2 (Serine/threonine-protein kinase Chk2) acts on [this gene product] [HPRD, PhosphoPoint, SPIKE; PMID 11438675]
H2AX+MDC1 complex activates [this gene product] [SPIKE; PMID 17963495]
MAX+MYC complex activates [this gene product] [SPIKE; PMID 20111719]
RPA2 (Replication protein A 32 kDa subunit) activates [this gene product] [SIGNOR; PMID 19586055]
SIRT1 (NAD-dependent protein deacetylase sirtuin-1) activates [this gene product] [IntAct, SPIKE; PMID 17612497]
TCOF1 (Treacle protein) activates [this gene product] [DIP, IntAct, SIGNOR; PMID 25064736]
TREX1 (Three-prime repair exonuclease 1) activates [this gene product] [HPRD, Wang; PMID 15758953]
Signalling regulators without a cited paper, each activates [this gene product]: AGTR2, EDNRA [Cui2007, Wang]; IFI16, MAX, MYC [Wang]
Signalling regulators without a cited paper, each inhibits [this gene product]: UBE2N [Wang]
AR (Androgen receptor) regulates transcription of [this gene product] [HTRIdb; PMID 20610535]
CTCF (Transcriptional repressor CTCF) induces transcription of [this gene product] [DoRothEA-A, ENCODE-distal, ENCODE-proximal, HOCOMOCO, JASPAR, ORegAnno, PAZAR, DoRothEA confidence A; PMID 22951020]
FOXM1 (Forkhead box protein M1) induces transcription of [this gene product] [ExTRI, NTNU.Curated; PMID 24141789]
FOXP3 (Forkhead box protein P3) regulates transcription of [this gene product] [HTRIdb; PMID 20554955]
MYC (Myc proto-oncogene protein) induces transcription of [this gene product] [ExTRI, NTNU.Curated; PMID 12637527]
MYCN (N-myc proto-oncogene protein) induces transcription of [this gene product] [HTRI, HTRIdb, DoRothEA confidence D; PMID 16093321]
SIRT1 (NAD-dependent protein deacetylase sirtuin-1) induces transcription of [this gene product] [TRRUST; PMID 18692496]
SOX17 (Transcription factor SOX-17) represses transcription of [this gene product] [NTNU.Curated; PMID 24407731]
Phosphorylation at Ser278 by ATM [HPRD, KEA, PhosphoSite, REACH, RLIMS-P, SIGNOR, Sparser, dbPTM, phosphoELM; PMID 10839544, 15279770, 17570479, 12861053, 17485521, 20006736, 23906020, 26512707]
Phosphorylation at Ser343 by ATM [HPRD, KEA, PhosphoSite, REACH, RLIMS-P, SIGNOR, Sparser, dbPTM, phosphoELM; PMID 10608806, 10839544, 10839545, 11252893, 18669648, 19413330, 20068231, 15279770, 15302935, 17570479, 10802669, 11677656, 11927276, 12427531, 15279808, 16520097, 17431132, 17485521, 18215521, 18793719, 20006736, 21130714, 23097684, 23146902, 23906020, 24360018, 25119968, 26512707, 27602502, 28822740, 30237510, 32858941, 17525332]; ATR [HPRD, PhosphoSite, REACH, RLIMS-P, SIGNOR, phosphoELM; PMID 17526493, 17715134]
Phosphorylation at Ser397 by ATM [HPRD, KEA, PhosphoSite, SIGNOR, phosphoELM; PMID 10839545, 11252893, 18669648, 20068231, 17570479]
Phosphorylation at Ser432 by CDK2 [PhosphoSite, REACH, RLIMS-P, SIGNOR, Sparser; PMID 22927831, 28216226]
Phosphorylation at Ser615 by ATM [HPRD, PhosphoSite, SIGNOR, phosphoELM; PMID 10839545]; ATR [HPRD, PhosphoSite, phosphoELM]
Binding partners, no direction known: BRCA1 [HPRD, Wang; PMID 10426999, 10783165]; CCNE1 [HPRD, SPIKE; PMID 12607005, 17145710]; FANCD2 [HPRD, IntAct; PMID 12447395, 19609304]; RAD50 [Cui2007, HINT, HPRD, IntAct, Wang; PMID 10426999, 11238951, 15758953, 17500065, 17612497, 24651726, 9705271, 19197236]; RBBP8 [HINT, SPIKE, Wang; PMID 22565321, 23468639, 25558984, 27561354, 18171670]; RNF8 [HINT, Wang; PMID 23115235, 26869104]

Intercellular roles and location: extracellular, intracellular

Target: NBN
Identifier: O60934
Protein name: Nibrin